Transport systems of one family in the Transporter Classification Database (Recognized transporters of unknown biochemical mechanism).

STY0450 or ImpX of 108 aas and 2 TMSs. Suggested to be a nucleoside exporter, specifically of adenosine and thymidine (see family description) (Bucarey et al. 2006).
  Example: ImpX of Salmonella enterica ss. Typhi
  Substrates: adenosine, thymidine, nucleoside
  Protein: Q8XF89 - Uncharacterized protein - Salmonella typhi - 2 TMS

ImpX homologue of 95 aas and 0 - 2 TMSs.
  Example: ImpX homologue of E. coli
  Protein: OOH66892.1 - hypothetical protein BMT65_06645 - Escherichia coli

ImpX homologue of 75 aas
  Example: ImpX of E. coli
  Protein: WP_072165800.1 - hypothetical protein - Escherichia coli

Putative ImpX homologue of 112 aas
  Example: ImpX of E. coli
  Protein: WP_094132848.1 - hypothetical protein - Escherichia coli

This is The Putative Nucleoside Efflux Transporter (NET) Family (TC 9.A.72).